ACE inhibitor pathway
Organism: Pan troglodytes. WikiPathways WP915.
This pathway was inferred from Homo sapiens pathway WP554(r30178)] with a 88% conversion rate.
Classified as: ACE inhibitor drug pathway

The renin-angiotensin-aldosterone system (RAAS) is central to the control of blood pressure and the target of several types of anti-hypertensive drugs. This pathway depicts a simplified representation of the pharmacodynamics (PD) of RAAS-acting drugs including candidate genes for the pharmacogenomics (PGx) of ACE inhibitors, angiotensin receptor blockers (ARBs), renin inhibitor aliskiren and aldosterone receptor antagonists.
Source: PharmGKB (http://www.pharmgkb.org/do/serve?objId=PA2023&objCls=Pathway)

Interactions:
- AGT -> Angiotensin I (catalysed by REN)
- Angiotensin I => Angiotensin II (catalysed by ACE)
- Angiotensin II binds AGTR1
- KNG1 -> Bradykinin
- Bradykinin binds BDKRB2 (catalysed by ACE)
- BDKRB2 -> NOS3
- ACE Inhibitor -| ACE
- AGTR2 -> Aldosterone (dashed line)

Genes and proteins (8): AGT, ACE, KNG1, AGTR1, NOS3, AGTR2, REN, BDKRB2

Metabolites: Angiotensin I, ACE Inhibitor, Aldosterone, Bradykinin, Angiotensin II

Diagram labels: Cell Membrane
References:
- Hamming I et al. (2007) The emerging role of ACE2 in physiology and disease. J Pathol. PMID 17464936